Reaction: 2,3-dihydroxybenzoate:oxygen 2,3-oxidoreductase (decyclizing)
KEGG reaction R01506

[Equation]
2,3-Dihydroxybenzoate + Oxygen <=> 2-Carboxy-cis,cis-muconate

[Compounds]
- Oxygen (C00007, O2)
- 2,3-Dihydroxybenzoate (C00196, C7H6O4)
- 2-Carboxy-cis,cis-muconate (C03666, C7H6O6)

[Substrate-product pairs]
- 2,3-Dihydroxybenzoate / 2-Carboxy-cis,cis-muconate (RC00535)

[Enzymes]
- 2,3-dihydroxybenzoate 2,3-dioxygenase (EC 1.13.11.28)

[Cross-references]
- RHEA: 15372
